BSDC1 (Homo sapiens): relations recorded in Comparative Toxicogenomics Database
Gene-to-gene relations here were derived automatically, often by joining two papers through a shared chemical. They need not mean that one gene acts on the other.

BSDC1 has its state changed by OGA.
BSDC1 is affected by (+)-catechin [PMID 24763279]; 17beta-estradiol [PMID 31614463]; Enterolactone [PMID 19167446]; FR900359 [PMID 37730182]; N(alpha)-methyl-L-tryptophan [PMID 31054353]; acrolein [PMID 32699268]; actinomycin D [PMID 21527772]; alpha-pinene [PMID 32699268]; bortezomib [PMID 20977926]; butanal [PMID 26079696]; cadmium atom [PMID 35301059]; caffeine [PMID 35688186]; cobalt dichloride [PMID 19320972, 19376846]; copper(II) sulfate [PMID 19549813]; coumarin [PMID 35688186]; coumestrol [PMID 19167446]; enzyme inhibitor [PMID 23301498]; ethyl methanesulfonate [PMID 23649840]; formaldehyde [PMID 23649840]; gold molecular entity [PMID 34973136]; hydrogen peroxide [PMID 20044591]; lead(0) [PMID 19921347]; methyl methanesulfonate [PMID 21527772, 23649840]; ozone [PMID 32699268]; valproic acid [PMID 23179753, 25979313].
BSDC1 is affected by volatile organic compound [PMID 32699268].